Synthesis of taxa-4(20),11(12)-dien-5Alpha-yl-acetate-2A,10Beta-diol (49)
The Early Stages of Taxol Biosynthesis: An Interim Report on the Synthesis and Identification of Early Pathway Metabolites. Jennifer Guerra-Bubb, et al. Nat Prod Rep. ;29(6):683-696. PMC3373433, SF11

Synthesis of taxa-4(20),11(12)-dien-5α-yl-acetate-2α,10β-diol (49).
